Propoxyphene
KEGG compound C07406

[Properties]
Formula: C22H29NO2
Exact mass: 339.2198
Mol weight: 339.47

[Comment]
Same as: D07809

[Cross-references]
CAS: 469-62-5
PubChem: 9610
ChEBI: 51173
J-GLOBAL: J5.928E
